Receptor: Fcgrt
Organism: Mus musculus
Protein name: IgG receptor FcRn large subunit p51

Ligands in cell-cell communication lists:
Alb (Albumin): listed by ConnectomeDB2025; inferred from the human pair; PMID 16605266